Target: STOML2
Organism: Homo sapiens
Identifier: Q9UJZ1
Protein name: Stomatin-like protein 2, mitochondrial

Regulation collected from pathway and interaction resources:
1. Signalling regulators without a cited paper, each acts on STOML2: ATM [SPIKE]; PRKCZ [PhosphoSite]
2. hsa-miR-1207-5p targets the mRNA of STOML2 [ncRDeathDB; PMID 25695396]
3. Phosphorylation at Ser17 by PRKCZ [PhosphoSite]

Intercellular roles and location: intracellular, plasma membrane